MNXR170817: reaction in the MetaNetX namespace

Reaction: a medium-chain fatty acyl-AMP (MNXM1089388) + diphosphate (MNXM11) = ATP (MNXM3) + a medium-chain fatty acid (MNXM61283)
Not balanced or not checked.

The same reaction in each source database:
- Rhea 56920: a medium-chain fatty acid + ATP + H(+) = a medium-chain fatty acyl-AMP + diphosphate
